A glycan

Properties:
Mass: 161.2 (Ino(acyl)-P)
Composition: (GlcN)1 (Ino(acyl)-P)1

Pathways:
Glycosylphosphatidylinositol (GPI)-anchor biosynthesis (map00563)
Metabolic pathways (map01100)

Modules:
GPI-anchor biosynthesis, core oligosaccharide (M00065)

The glycan described above: (GlcN)1 (Ino(acyl)-P)1
KEGG glycan G00145

Cross-references:
GlyTouCan: G94923PG
JCGGDB: JCGG-STR025316
